# 11-Carbonyl-2beta,20beta-dihydroxycucurbitadienol <=> Cucurbitacin D
KEGG reaction R12835

Equation:
11-Carbonyl-2beta,20beta-dihydroxycucurbitadienol <=> Cucurbitacin D

Compounds:
* Cucurbitacin D (C08796, C30H44O7)
* 11-Carbonyl-2beta,20beta-dihydroxycucurbitadienol (C22437, C30H48O4)

Pathways:
* Biosynthesis of various alkaloids (map00996)
* Biosynthesis of secondary metabolites (map01110)

Comment:
* unclear reaction
